Isoquinoline alkaloid biosynthesis in Escherichia coli
Subsystem of Kim2021 - Development of a Genome-Scale Metabolic Model and Phenome Analysis of the Probiotic Escherichia coli Strain Nissle 1917 (BioModels BIOMD0000001062), a genome-scale metabolic model of Escherichia coli. It holds 1 reaction and 3 genes.
The model assigns no subsystems; reactions are grouped by the KEGG pathway of their KEGG reaction, so a group may be only a fragment of its pathway.

- 2-Oxoglutarate + L-Tyrosine <=> 3-(4-Hydroxyphenyl)pyruvate + L-Glutamate in the cytosol. Tyrosine transaminase (EC 2.6.1.57, 2.6.1.5, 2.6.1.9, 2.6.1.1), encoded by tyrB [ECOLIN_RS23420] or aspC [ECOLIN_RS04910] or ilvE [ECOLIN_RS21660]. Rhea 15094, 15096; KEGG R00734; MetaNetX MNXR105000.